Ortholog: Solspiviridae coat protein
KEGG ortholog K27049

Functional classification:
  KEGG Orthology (KO) > Not Included in Pathway or Brite > Unclassified: genetic information processing > Viral proteins
